Text mining of the figure suggests these Homo sapiens genes: TAB2, TRAF3, HBZ

Caption: Molecular model for HTLV-1 and HTLV-2 regulatory proteins HBZ and APH-2 on Tax-mediated NF-κB activation and TRAF3 interaction. In the presence of Tax-1, HBZ inhibits p65 action in the nucleus competing with Tax-1. The recruitment of APH-2 in Tax-2-cytoplasmic complexes containing TRAF3 limits the p65 nuclear translocation.
Paper: TRAF3 Is Required for NF-κB Pathway Activation Mediated by HTLV Tax Proteins. Stefania Fochi, et al. Front Microbiol. 2019;10:1302. PMC6581700, FIGURE 6
Pathway figure: Molecular model for HTLV-1 and HTLV-2 regulatory proteins HBZ and APH-2 on Tax-mediated NFKB activation and TRAF3 interaction
